Automatic matches of the figure's words to Homo sapiens gene names (unchecked): TRPM7, EGF, EGFR
Automatic matches of the figure's words to Mus musculus gene names (unchecked): Trpm7, Egf, Egfr, Src

Caption: EGFR activation by EGF results in c-Src activation, which is required for TRPM7 activity (phosphorylation and expression) contributing to Mg2+ homeostasis and interaction of EGFR and TRPM7 in the cell membrane. This signaling pathway is required for activation of ERK1/2. Cross-talk between EGF–EGFR and TRPM7 in VSMCs regulates cell migration and proliferation and may play an important role in vascular homeostasis.
Paper: Epidermal growth factor signaling through transient receptor potential melastatin 7 cation channel regulates vascular smooth muscle cell function. Zhi-Guo Zou, et al. Clin Sci (Lond). 2020 Aug;134(15):2019-2035. PMC8299307, F6
Pathway figure: Schematic diagram demonstrating the novel signaling pathway involving EGFR–TRPM7 interaction in VSMCs
